# MntR regulon

Organism: Lactobacillus casei ATCC 334
Source: RegPrecise 3
Regulator type: Transcription factor
Regulation mode: repressor
Size: 4 genes in 2 operons
Method: comparative genomics reconstruction; positions are relative to the first gene's start codon

Regulated operons:
Operon mntC-mntB-mntA
  Site: GAATTAGGTCACCCTAAAAA at -32 (score 5.7)
  mntC (LSEI_2423): Manganese ABC transporter, permease protein
  mntB (LSEI_2422): Manganese ABC transporter, ATP-binding protein
  mntA (LSEI_2421): Manganese ABC transporter, substrate-binding protein
Operon mntH
  Site: AAGTTAGGGAGACCTAAAAG at -71 (score 6.4)
  mntH (LSEI_2413): Manganese transport protein MntH

Biological process: Manganese homeostasis
Effector: Manganese ion, (Mn2+)
Regulator family: DtxR
Regulator locus tag: LSEI_0777
Regulog: MntR - Lactobacillaceae
